A KEGG ortholog group

Functional classification
- KEGG Orthology (KO) > Not Included in Pathway or Brite > Unclassified: metabolism > Enzymes with EC numbers
- Enzymes > 3. Hydrolases > 3.2  Glycosylases > 3.2.1  Glycosidases, i.e. enzymes that hydrolyse O- and S-glycosyl compounds > 3.2.1.214  this ortholog

This ortholog is exo beta-1,2-glucooligosaccharide sophorohydrolase (non-reducing end).
KEGG ortholog K24289
EC: 3.2.1.214

References
- Shimizu H et al. Characterization and Structural Analysis of a Novel exo-Type Enzyme Acting on beta-1,2-Glucooligosaccharides from Parabacteroides distasonis. Biochemistry 57:3849-3860 (2018) doi:10.1021/acs.biochem.8b00385
